A scenario is the conversion of a defined substrate into a defined product. Each reaction list is pooled over the scenarios named above it and their alternative paths, so a single conversion may use only some of its reactions.

Scenario: Glycerone to GlyceroneP (2 paths)
  ATP + Glycerone <=> ADP + H+ + Glycerone-phosphate (EC 2.7.1.29)
  Phosphoenolpyruvate + Glycerone => Pyruvate + Glycerone-phosphate (EC 2.7.1.121)

Name of this SEED subsystem: Dihydroxyacetone kinases